# FAD3, omega-3 fatty acid desaturase (Arabidopsis thaliana)

Lipid-related gene in the LIPID MAPS Proteome Database (LMP010708). Gene ID 817548. UniProt P48623, F4ILQ4.

Synonyms: ENDOPLASMIC RETICULUM 18:2 DESATURASE; F23F1.10; F23F1_10; FAD3; fatty acid desaturase 3; OMEGA-3 FATTY ACID DESATURASE
Summary: Endoplasmic reticulum enzyme responsible for the synthesis of 18:3 fatty acids from phospholipids. Uses cytochrome b5 as electron donor.
GO function: oxidoreductase activity, acting on paired donors, with oxidation of a pair of donors resulting in the reduction of molecular oxygen to two molecules of water (IEA)
GO process: lipid metabolic process (IEA)
Domains: Fatty acid desaturase, type 1; Protein of unknown function DUF3474